MNXR171191: reaction in the MetaNetX namespace

Reaction: malonyl-CoA (MNXM1106093) + a flavonol 7-O-beta-D-glucoside (MNXM741526) = CoA (MNXM727276) + a flavonol 7-O-(6-O-malonyl-beta-D-glucoside) (MNXM743019)
Mass and charge balanced.

The same reaction in each source database:
- Rhea 58796: a flavonol 7-O-beta-D-glucoside + malonyl-CoA = a flavonol 7-O-(6-O-malonyl-beta-D-glucoside) + CoA
